Candidate Homo sapiens genes, from OCR of the figure and alias matching: EGF, TGFA, EGFR, PTEN, MAPK1, MTOR, JUN, MYC, ELK1, FOS
Candidate Mus musculus genes, from OCR of the figure and alias matching: Egf, Tgfa, Egfr, ras, Pten, Mapk1, Mtor, Jun, Myc, Elk1, Fos

Caption: Intracellular signalling pathway originating at EGFR and inducing the activation of proliferation, inhibition of apoptosis, and differentiation of epithelial and cancer cells
Paper: Genetic and immune factors underlying the efficacy of cetuximab and panitumumab in the treatment of patients with metastatic colorectal cancer. Paweł Adam Krawczyk, et al. Contemp Oncol (Pozn). 2014;18(1):7-16. PMC4037996, F1
Pathway figure: Intracellular signalling pathway originating at EGFR and inducing the activation of proliferation, inhibition of apoptosis, and differentiation of epithelial and cancer cells
